Reaction: hexadecanoyl-CoA + 11-cis-retinol = CoA + 11-cis-Retinyl palmitate
Not balanced or not checked.

The same reaction in each source database:
- BiGG: Coenzyme A + 11-cis-Retinyl palmitate = Palmitoyl-CoA (n-C16:0CoA) + 11-cis-Retinol

Names: Palmitoyl-CoA:retinol O-acyltransferase (cis-retinol); retinol O-fatty-acyltransferase
EC numbers: 2.3.1.76 (retinol O-fatty-acyltransferase)
Source identifiers: BiGG CRETINOLPMTACT
MetaNetX MNXR96891
